One subsystem of iHN637, a genome-scale metabolic model of Clostridium ljungdahlii DSM 13528: 10 reactions and 14 genes.

reaction | equation | compartment | EC | gene rule | PMID
Aspartate kinase | L-Aspartate + ATP <=> 4-Phospho-L-aspartate + ADP | cytosol | 2.7.2.4 | CLJU_RS16210 or CLJU_RS18875 | -
Aspartate-semialdehyde dehydrogenase | L-Aspartate 4-semialdehyde + NADP+ + Phosphate <=> 4-Phospho-L-aspartate + H+ + NADPH | cytosol | 1.2.1.11 | CLJU_RS17045 | -
Homoserine dehydrogenase (NADPH) | L-Homoserine + NADP+ <=> L-Aspartate 4-semialdehyde + H+ + NADPH | cytosol | 1.1.1.3 | CLJU_RS04950 or CLJU_RS03520 | -
Dihydrodipicolinate synthase | L-Aspartate 4-semialdehyde + Pyruvate => 2,3-Dihydrodipicolinate + 2 H2O + H+ | cytosol | - | CLJU_RS17040 or CLJU_RS02100 | -
Dihydrodipicolinate reductase (NADPH) | 2,3-Dihydrodipicolinate + H+ + NADPH => NADP+ + 2,3,4,5-Tetrahydrodipicolinate | cytosol | 1.3.1.26 | CLJU_RS08870 or CLJU_RS17035 | -
Tetrahydrodipicolinate succinylase | H2O + Succinyl-CoA + 2,3,4,5-Tetrahydrodipicolinate => CoA + N-Succinyl-2-L-amino-6-oxoheptanedioate | cytosol | 2.3.1.117 | CLJU_RS17065 | -
Succinyldiaminopimelate transaminase | 2-Oxoglutarate + N-Succinyl-LL-2,6-diaminoheptanedioate <=> L-Glutamate + N-Succinyl-2-L-amino-6-oxoheptanedioate | cytosol | 2.6.1.17 | CLJU_RS10560 | -
Succinyl-diaminopimelate desuccinylase | H2O + N-Succinyl-LL-2,6-diaminoheptanedioate => LL-2,6-Diaminoheptanedioate + Succinate | cytosol | 3.5.1.18 | CLJU_RS08540 | -
Diaminopimelate epimerase | LL-2,6-Diaminoheptanedioate <=> Meso-2,6-Diaminoheptanedioate | cytosol | 5.1.1.7 | CLJU_RS05285 | -
Diaminopimelate decarboxylase | Meso-2,6-Diaminoheptanedioate + H+ => CO2 + L-Lysine | cytosol | 4.1.1.20 | CLJU_RS18870 | -

Subsystem: Lysine Biosynthesis